Reaction: H2O + dGTP <-> Triphosphate + Deoxyguanosine (SABIO-RK)

Escherichia coli: dGTPase (EC 3.1.5.1), dgt (P15723). Source: The purification and properties of deoxyguanosine triphosphate triphosphohydrolase from Escherichia coli (PMID 2826481).
  dGTP + H2O => Triphosphate + Deoxyguanosine; cofactor Mg2+; pH 8.5, 37 °C; kcat 4000 s^-1, concentration(dGTP) 0 to 0.0002 M, Km(dGTP) 1e-05 M, concentration(Mg2+) 0.016 M